MNXR201953: reaction in the MetaNetX namespace

Reaction: IMP (MNXM1101868) [side 1] + CTP (MNXM1103718) [side 2] = IMP (MNXM1101868) [side 2] + CTP (MNXM1103718) [side 1]
Mass and charge balanced. Transport between compartments.

The same reaction in each source database:
- Rhea 73647: IMP(in) + CTP(out) = IMP(out) + CTP(in)
